Reaction: putrescine + CO2 = H(+) + L-ornithine
Mass and charge balanced.
Compounds:
- putrescine (MNXM118; chebi:326268), C4H14N2, charge 2, SMILES [NH3+]CCCC[NH3+]
- CO2 (MNXM13; chebi:16526), CO2, charge 0, SMILES O=C=O
- H(+) (MNXM1; mnx:PROTON), H, charge 1, SMILES [H+]
- L-ornithine (MNXM741175; chebi:46911), C5H13N2O2, charge 1, SMILES [NH3+]CCC[C@H]([NH3+])C(=O)[O-]

The same reaction in each source database:
- BiGG: CO2 CO2 + Putrescine = H+ + Ornithine
- KEGG: L-Ornithine <=> Putrescine + CO2
- MetaCyc: L-ornithine + H+ => putrescine + CO2
- Rhea: L-ornithine + H(+) = putrescine + CO2
- SABIO-RK: L-Ornithine = CO2 + Putrescine
- ModelSEED: Ornithine + H+ = CO2 + Putrescine
- VMH: h + Ornithine => Putrescine + Carbon dioxide
- VMH: h + Ornithine => Carbon dioxide + Putrescine

Names: L-Ornithine Carboxy-Lyase (Putrescine-Forming); Ornithine decarboxylase, chloroplast; Ornithine Decarboxylase; L-ornithine carboxy-lyase (putrescine-forming); L-Ornithine carboxy-lyase; L-ornithine carboxy-lyase; Ornithine decarboxylase; R00670; SpeC; or nithine decarboxylase; ornithine decarboxylase; rxn489_x; rxn489_v; arginine decarboxylase; diaminobutyrate decarboxylase
EC numbers: 4.1.1.17 (ornithine decarboxylase); 4.1.1.19 (arginine decarboxylase); 4.1.1.86 (diaminobutyrate decarboxylase)
Source identifiers: BiGG HMR_4422, BiGG ORDCh, BiGG ORNDC, KEGG R00670, MetaCyc ORNDECARBOX-RXN, Rhea 22964, SABIO-RK 1050, ModelSEED rxn00470, ModelSEED rxn31975, ModelSEED rxn31977, VMH HMR_4422, VMH ORNDC
MetaNetX MNXR102209
